EIF3B: innate immunity interactions
Curated in InnateDB. Organism: Homo sapiens.

- RNF2 (RING1B) physically associates with EIF3B (physical association). anti bait coimmunoprecipitation, epithelial cell, prostate gland, PMID 24457600